Organism: Homo sapiens

Complexes listed under this subunit:
- [this subunit] x2 [PDB; PDB:6a94, PDB:8zmg, PDB:6wgt, PDB:6a93, PDB:6wh4]

Subunit: HTR2A